Pathway figure: 17Beta-estradiol hormone action via the classical steroid nuclear estrogen receptors ERA and ERB
Paper: Assessing the Roles of Aging, Estrogen, Nutrition, and Neuroinflammation in Women and Their Involvement in Alzheimer’s Disease—A Narrative Overview. Edwin D. Lephart, et al. Int J Mol Sci. 2026 Feb;27(3). PMC12897605, F4

Caption: 17β-estradiol hormone action via the classical steroid nuclear estrogen receptors ERα and ERβ. ERα and ERβ send their hormonal signals in a slow manner (minutes to hours for activation to occur), while the membrane-bound estrogen receptors (G-protein-coupled seven transmembrane receptor), also known as GPERs, have rapid activation within seconds to minutes due to their binding mechanisms and subsequent activities. ERα and ERβ are also found in the mitochondria, where ERβ predominates. Neuroprotective mechanisms are highlighted in gold rectangles above. The extent to which the genomic, mitochondrial, and non-genomic signaling pathways crosstalk or interact is just beginning to be described. The symbol * represents the genomic signaling pathway of estrogen hormone actions, which includes stimulation of growth and survival factors for proliferation/neurogenesis/neuronal plasticity; anti-apoptotic expression; learning, memory, and cognitive functions; and anti-inflammation. E2 = 17β-estradiol; HSP = heat shock protein; ER = estrogen receptor; ERE = estrogen-responsive element; TF = transcription factors; HO-1 = heme oxygenase-1; GSH = glutathione; NQO-1 = NAD(P)H quinone dehydrogenase 1; and SOD = superoxide dismutase are antioxidants; TNF-α = tumor necrosis factor alpha, IL1-β = interleukin 1-beta, and IL-6 = interleukin 6 are inflammatory molecules; GPER = G-protein-coupled estrogen receptor; G proteins (α, β, γ) subunits; AC = adenylyl cyclase; ATP = adenosine triphosphate; cAMP = cyclic adenosine monophosphate; CREB = cAMP response element-binding protein; MAPK = mitogen-activated protein kinase; PI3K = phosphatidylinositol 3-kinase; Nrf2 = nuclear factor erythroid 2-related factor 2; SCR = Scr family kinases; RAS/RAF = cell signal transduction pathway; RAS = GTPases; RAF = serine/threonine kinase; MEK = mitogen-activated protein kinase; ERK1/2 = extracellular signal-regulated kinase 1/2; BCL-2 = apoptosis regulator; PLC = phospholipase C; IP3 = inositol triphosphate; Ca2+ = calcium release from the endoplasmic reticulum. ↑ = increase and ↓ = decrease
